Pathway figure: Calcium-ROS connection in controlling ER-mitochondria cross-talk
Paper: The Cooperative Relationship between STAT5 and Reactive Oxygen Species in Leukemia: Mechanism and Therapeutic Potential. Tian Mi, et al. Cancers (Basel). 2018 Oct;10(10):359. PMC6210354, F4

Caption: Calcium-ROS connection in controlling ER-mitochondria cross-talk. ER-resident NADPH oxidase (NOX) produce ROS, which induces calcium release and ER stress, leading to the unfolded protein response (UPR). This response can subsequently cause apoptosis. Calcium release also leads to mitochondrial ROS production and this second pathway can also lead to apoptosis through mitochondrial outer membrane permeabilization (MOMP). The mechanism of IB-induced cell death has previously been shown to involve calcium release from the ER, MOMP, and caspase-induced cell death. In contrast, TG-induced cell death involves calcium release via inhibition of the sarco(endo)plasmic reticulum calcium ATPase (SERCA) as well as potent induction of ER-stress and UPR. It will be important to understand how IB and TG differ mechanistically in regard to their anti-leukemic properties.
